Compound: GV 150013X
KEGG compound C15096
Also called: N-Phenyl-N'-[(3R)-2,3,4,5-tetrahydro-2,4-dioxo-1-phenyl-5-(tricyclo[3.3.1.1(3,7)]dec-1-ylmethyl)-1H-1,5-benzodiazepin-3-yl]urea

[Properties]
* Formula: C33H34N4O3
* Exact mass: 534.2631
* Mol weight: 534.65

[Pathways]
* Benzodiazepine family (map07117)

[Cross-references]
* PubChem: 17396093
* ChEBI: 79615
* J-GLOBAL: J924.335F
